Equation: (S,S)-2-(C-substituted-aminomethyl)-4-acyl-2-oxazoline-[protein] + O2 = (S)-2-(C-substituted-aminomethyl)-4-acyl-1,3-oxazole-[protein] + H2O2
Left side:
- (S,S)-2-(C-substituted-aminomethyl)-4-acyl-2-oxazoline-[protein]: GENERIC:16318; reactive part (S,S)-2-(C-substituted-aminomethyl)-4-acyl-2-oxazoline residue (CHEBI:145822)
- O2 [dioxygen]: CHEBI:15379; formula O2, charge 0; SMILES O=O
Right side:
- (S)-2-(C-substituted-aminomethyl)-4-acyl-1,3-oxazole-[protein]: GENERIC:16319; reactive part (S)-2-(C-substituted-aminomethyl)-4-acyl-1,3-oxazole residue (CHEBI:145823)
- H2O2 [hydrogen peroxide]: CHEBI:16240; formula H2O2, charge 0; SMILES OO
Reaction SMILES (left to right): *N[C@@H](*)C1=N[C@H](C(*)=O)CO1.O=O>>*N[C@@H](*)C1=NC(C(*)=O)=CO1.[H]OO[H]
Status: approved, chemically balanced.

Literature: PMID:8895467, PMID:30661981, PMID:27841750, PMID:15883371

Enzyme classification: EC 1.3.3.16, oxazoline dehydrogenase
Cross-references: MetaCyc RXN-21187
Rhea entry RHEA:63360.
